# 4-hydroxycinnamyl aldehyde:NADP+ oxidoreductase (CoA-hydroxycinnamoylating)
KEGG reaction R01615

Equation:
4-Hydroxycinnamyl aldehyde + CoA + NADP+ <=> p-Coumaroyl-CoA + NADPH + H+

Compounds:
NADPH (C00005, C21H30N7O17P3)
NADP+ (C00006, C21H29N7O17P3)
CoA (C00010, C21H36N7O16P3S)
H+ (C00080, H)
p-Coumaroyl-CoA (C00223, C30H42N7O18P3S)
4-Hydroxycinnamyl aldehyde (C05608, C9H8O2)

Substrate-product pairs:
NADPH / NADP+ (RC00001)
CoA / p-Coumaroyl-CoA (RC00004)
p-Coumaroyl-CoA / 4-Hydroxycinnamyl aldehyde (RC00566)

Pathways:
Phenylpropanoid biosynthesis (map00940)
Metabolic pathways (map01100)
Biosynthesis of secondary metabolites (map01110)

Modules:
Monolignol biosynthesis, phenylalanine/tyrosine => monolignol (M00039)

Enzymes:
cinnamoyl-CoA reductase (EC 1.2.1.44)

Orthologs:
cinnamoyl-CoA reductase (CCR, K09753): Arabidopsis CCR1, AT1G51410, CCR2, AT5G19440

Cross-references:
RHEA: 64655
